MAC1 (SGD:S000004623)
GO-CAM causal activity model. Organism: Saccharomyces cerevisiae S288C.

Annotated activities:
- MAC1 has DNA-binding transcription activator activity, RNA polymerase II-specific [mutant phenotype: PMID 10887177]
- MAC1 has cis-regulatory region sequence-specific DNA binding [direct assay: PMID 9867833]
- MAC1 acts in intracellular copper ion homeostasis [mutant phenotype: PMID 8262047]
- MAC1 acts in positive regulation of protein catabolic process [mutant phenotype: PMID 12011036]
- MAC1 acts in positive regulation of transcription by RNA polymerase II [mutant phenotype: PMID 8262047]
- MAC1 has zinc ion binding [automatically integrated combinatorial: PMID 30358795]
Other statements:
- MAC1 (located in nucleus) [direct assay: PMID 8262047]